Perfluorooctylsulfonyl fluoride
KEGG compound C18143

## Properties
* Formula: C8F18O2S
* Exact mass: 501.9332
* Mol weight: 502.1207

## Cross-references
* CAS: 307-35-7
* PubChem: 96024360
* ChEBI: 81538
* NIKKAJI: J57.758H
